Organism: Rhizobium leguminosarum bv. viciae 3841
Source: RegPrecise 3
Regulator type: Transcription factor
Regulation mode: activator
Size: 1 genes in 1 operons
Method: comparative genomics reconstruction; positions are relative to the first gene's start codon

Regulated operons:
Operon nifA
  Site: CTTAGGAATATGCGTTAG at -70 (score 3.5)
  nifA (pRL100196): Nitrogen fixation transcriptional regulator NifA, Fis family

Regulon: FixJ regulon
Biological process: Oxidative stress response
Effector: Oxygen
Regulator family: LuxR
Regulog: FixJ - Rhizobiales
